PAXBP1 (Homo sapiens): relations recorded in Comparative Toxicogenomics Database
Pathway Commons computed the links between genes from records about chemicals. Many just mean that two genes share a chemical or a treatment in the cited papers.

PAXBP1 is affected by 3-methylcholanthrene [PMID 20348232]; FR900359 [PMID 37730182]; Selenium [PMID 19244175]; Vitamin E [PMID 19244175]; acetaldehyde [PMID 23416264]; benzene [PMID 15929907]; benzo[a]pyrene diol epoxide I [PMID 26238291]; bisphenol A [PMID 33670352]; caffeine [PMID 35688186]; copper(II) sulfate [PMID 19549813]; disodium selenite [PMID 18175754]; doxorubicin [PMID 29803840]; formaldehyde [PMID 20655997]; ivermectin [PMID 32959892]; lead(0) [PMID 28903495]; methylparaben [PMID 31745603]; paracetamol [PMID 21420995]; perfluorooctane-1-sulfonic acid [PMID 27153767, 37528559]; sunitinib [PMID 31533062]; tungsten molecular entity [PMID 28666766]; valproic acid [PMID 23179753, 27188386].
PAXBP1 is in a complex with AHR.